One subsystem of OptFlux repository model iAbaylyiV4, a genome-scale metabolic model of Acinetobacter baylyi ADP1: 2 reactions and 4 genes.
The model file names no subsystems; reactions are grouped by the subsystem or pathway that their identifiers have in BiGG, VMH, KEGG or MetaCyc, so a group may be only a fragment of its pathway.

- 2 h+ + 2 o2- -> o2 + h2o2 in the cytosol. superoxide dismutase, encoded by ACIAD_RS04930 [ACIAD1070] or ACIAD_RS06205 [ACIAD1346] or ACIAD_RS09510 [ACIAD2072].
- 2 h2o2 -> o2 + 2 h2o in the cytosol. catalase, encoded by ACIAD_RS02075 [ACIAD0451].

Genes: ACIAD_RS04930, ACIAD_RS06205, ACIAD_RS09510, ACIAD_RS02075

Subsystem: superoxide radicals degradation